Reaction: Precorrin 2 (MNXM1372007) + 2 L-glutamine (MNXM37) + 2 ATP (MNXM3) + Ni(2+) (MNXM731950) + 2 H2O (WATER) = 2 ADP (MNXM40333) + Coenzyme F390 precursor 1 (MNXM7194) + 2 L-glutamate (MNXM741173) + 2 phosphate (MNXM9)
Not balanced or not checked.

The same reaction in each source database:
- ModelSEED: 2 H2O + 2 ATP + 2 L-Glutamine + Ni2+ + Precorrin 2 = 2 ADP + 2 Phosphate + 2 L-Glutamate + 5 H+ + coenzyme F390 precursor 1

Names: coenzyme F430 precursor synthase 1 (aminase); F430S1

Source identifiers: ModelSEED rxn10508
MetaNetX MNXR136363
